Enzyme: IKBKE
Organism: Homo sapiens
Modification: phosphorylation
Protein name: Inhibitor of nuclear factor kappa-B kinase subunit epsilon

Substrates and sites (the sources may list a subunit or partner of the modifying enzyme):
- AKT1: Thr308 [PhosphoSite]; Ser473 [PhosphoSite]
- ASB8: Ser17 [PhosphoSite]
- CDK2AP1: Ser46 [PhosphoSite, SIGNOR; PMID 22427660]
- CYLD: Ser418 [REACH, RLIMS-P, SIGNOR, Sparser; PMID 19287453, 19481526, 20863366, 23333767, 27844253, 29755980, 30791439, 34177595]
- DDX3X: Ser102 [PhosphoSite, REACH, Sparser; PMID 23567047, 25538732, 28402257]
- ESR1: Ser167 [HPRD, PhosphoSite, REACH, RLIMS-P, SIGNOR, phosphoELM; PMID 19940156, 20863366, 23816933]
- FAF1: Ser556 [PhosphoSite, SIGNOR, Sparser; PMID 30472208]
- FERMT2: Ser159 [PhosphoSite, REACH, Sparser; PMID 32104508]
- FOXO3: Ser644 [PhosphoSite, RLIMS-P, SIGNOR, Sparser, phosphoELM; PMID 23691078]
- GSK3A: Ser21 [PhosphoSite, REACH, Sparser; PMID 23142783, 30223576]
- HTT: Ser13 [PhosphoSite]
- IKBKB: Ser177 [HPRD, PhosphoSite, phosphoELM]; Ser181 [HPRD, PhosphoSite, phosphoELM]; Ser670 [HPRD, PhosphoSite, phosphoELM]; Ser672 [HPRD, PhosphoSite, phosphoELM]; Ser675 [HPRD, PhosphoSite, phosphoELM]; Ser682 [HPRD, PhosphoSite, phosphoELM]; Ser689 [HPRD, phosphoELM]; Ser692 [HPRD, phosphoELM]; Ser695 [HPRD, PhosphoSite, phosphoELM]; Ser697 [HPRD, PhosphoSite, phosphoELM]; Ser705 [HPRD, phosphoELM]; Ser733 [HPRD, PhosphoSite, phosphoELM]; Ser740 [HPRD, PhosphoSite, phosphoELM]; Ser750 [HPRD, PhosphoSite, phosphoELM]
- IKBKE: Ser172 [KEA, RLIMS-P, Sparser; PMID 10421793, 19307177, 23333767]; Thr501 [PhosphoSite, SIGNOR; PMID 24882218]
- IRF1: Ser215 [PhosphoSite, SIGNOR; PMID 24396068]; Ser219 [PhosphoSite, SIGNOR; PMID 24396068]; Ser221 [PhosphoSite, SIGNOR; PMID 24396068]
- IRF3: Ser385 [BEL-Large-Corpus, KEA, SIGNOR; PMID 14703513, 17526488, 9463386, 15212693, 18440553]; Ser386 [PhosphoSite, SIGNOR, Sparser, phosphoELM; PMID 18440553, 29800227, 14703513]; Ser396 [PhosphoSite, REACH, SIGNOR, Sparser; PMID 18440553, 20532218, 24722368, 29800227]; Ser398 [PhosphoSite, SIGNOR; PMID 18440553]; Ser402 [PhosphoSite, REACH, SIGNOR; PMID 18440553, 20532218]; Thr404 [SIGNOR; PMID 18440553]; Ser405 [SIGNOR; PMID 18440553]
- IRF7: Ser471 [PhosphoSite, SIGNOR; PMID 10893229]; Ser472 [PhosphoSite, SIGNOR; PMID 10893229]; Ser477 [PhosphoSite, Sparser, dbPTM; PMID 22787218, 15367631]; Ser479 [PhosphoSite, SIGNOR, Sparser, dbPTM; PMID 22787218, 15367631]; Ser484 [PhosphoSite]; Ser485 [PhosphoSite]; Ser490 [PhosphoSite]; Ser492 [PhosphoSite]
- IRS1: Ser268 [HPRD, PhosphoSite, phosphoELM]; Ser270 [HPRD, PhosphoSite, phosphoELM]; Ser272 [HPRD, phosphoELM]; Ser274 [HPRD, PhosphoSite, phosphoELM]; Ser307 [HPRD, PhosphoSite, REACH, phosphoELM; PMID 24812431]; Ser312 [HPRD, PhosphoSite, phosphoELM]; Ser341 [HPRD, PhosphoSite, phosphoELM]; Ser345 [HPRD, PhosphoSite, phosphoELM]; Ser527 [HPRD, PhosphoSite, phosphoELM]; Ser531 [HPRD, PhosphoSite, phosphoELM]
- IRS2: Ser304 [PhosphoSite, phosphoELM]; Ser306 [HPRD, PhosphoSite, phosphoELM]; Ser384 [HPRD, PhosphoSite, phosphoELM]; Ser388 [HPRD, PhosphoSite, phosphoELM]; Ser577 [HPRD, PhosphoSite, phosphoELM]
- NFATC1: Ser117 [PhosphoSite]; Ser151 [PhosphoSite, SIGNOR; PMID 31730483]; Ser161 [PhosphoSite, REACH, Sparser; PMID 27346349]; Ser324 [PhosphoSite]
- NFKB1: Ser924 [HPRD, PhosphoSite, phosphoELM]; Ser928 [HPRD, PhosphoSite, phosphoELM]
- NFKBIA: Ser32 [HPRD, KEA, PhosphoSite, REACH, RLIMS-P, SIGNOR, Sparser, dbPTM, phosphoELM; PMID 10398585, 10421793, 10723127, 12138192, 12403772, 16007147, 7796813, 8601309, 8657102, 9214631, 9721103, 10882136, 11858955, 11923072, 14751757, 15210742, 15939554, 18794072, 20484017, 21490922, 22953243, 23970940, 25133483, 26930276, 27682876, 28107677, 32457070, 33348917, 9244310, 9346241, 9509763, 9632633, 10329681]; Ser36 [BEL-Large-Corpus, HPRD, KEA, PhosphoSite, REACH, RLIMS-P, SIGNOR, Sparser, phosphoELM; PMID 10398585, 10421793, 10783893, 12138192, 12403772, 16007147, 7796813, 8601309, 8657102, 9721103, 10740266, 10882136, 11312120, 11815618, 15939554, 16199137, 18794072, 25133483]
- PBXIP1: Ser147 [PhosphoSite, SIGNOR; PMID 24488098]
- PELI1: Ser76 [PhosphoSite]; Thr80 [PhosphoSite]; Thr288 [PhosphoSite]; Ser293 [PhosphoSite]
- RELA: Ser468 [PhosphoSite, REACH, RLIMS-P, SIGNOR, Sparser, dbPTM, phosphoELM; PMID 15489227, 16046471, 23704945, 28317833, 29563809, 30223576, 30791439, 31598684, 16407239]; Ser536 [BEL-Large-Corpus, HPRD, KEA, PhosphoSite, REACH, RLIMS-P, SIGNOR, Sparser, phosphoELM; PMID 10521409, 12767944, 12842894, 15128824, 15485852, 15489227, 15849198, 15212693, 16407239, 17561400, 30791439]
- RIGI: Ser855 [PhosphoSite]
- STAT1: Ser727 [SIGNOR; PMID 17502367]
- STAT2: Thr404 [PhosphoSite]
- TANK: Ser49 [SIGNOR; PMID 10759890]; Ser100 [SIGNOR; PMID 10759890]; Ser126 [SIGNOR; PMID 10759890]; Ser178 [SIGNOR; PMID 10759890]; Ser208 [SIGNOR; PMID 10759890]; Ser228 [SIGNOR; PMID 10759890]; Ser257 [SIGNOR; PMID 10759890]; Ser406 [SIGNOR; PMID 10759890]; Ser409 [SIGNOR; PMID 10759890]
- TRAF2: Ser11 [PhosphoSite, REACH, SIGNOR, Sparser; PMID 24362534, 30223576]
- TRAF3IP2: Ser328 [SIGNOR; PMID 21822257]
- XIAP: Ser430 [PhosphoSite]
- YAP1: Ser419 [PhosphoSite, SIGNOR; PMID 28481329]